# Tribenuron methyl
KEGG compound C10962
Also called: Tribenuron-methyl

## Properties
  Formula: C15H17N5O6S
  Exact mass: 395.0900
  Mol weight: 395.39

## Cross-references
  CAS: 101200-48-0
  PubChem: 13145
  ChEBI: 9678
  PDB-CCD: 1TB[PDBj]
  NIKKAJI: J407.004F
